OptFlux repository model iJK849: Glycolysis/Gluconeogenesis, Pentose Phosphate, Starch metab.
Organism: an organism that the file does not name
1 reaction.

- g6p ⇌ f6p in the compartment p. glucose-6-phosphate isomerase, no gene assigned.